A KEGG ortholog group

Pathways:
Epstein-Barr virus infection (map05169)

Networks:
Epstein-Barr virus (EBV) (nt06165)
TLR signaling (nt06517)
EBV BPLF1 to TLR2/4-NFKB signaling pathway (N00466)
EBV BPLF1 to TLR2/4-NFKB signaling pathway (N00467)
EBV BPLF1 to TLR2/4-NFKB signaling pathway (N00468)

Functional classification:
KEGG Orthology (KO) > Brite Hierarchies > Viral protein families > Viral proteins
Enzymes > 3. Hydrolases > 3.4  Acting on peptide bonds (peptidases) > 3.4.19  Omega peptidases > 3.4.19.12  ubiquitinyl hydrolase 1
Viral proteins > dsDNA viruses > Epstein-Barr virus (Human herpesvirus 4)

The ortholog described above: Lymphocryptovirus large tegment protein deneddylase
KEGG ortholog K22972
Symbol: BPLF1
EC: 3.4.19.12

Cross-references:
GO: 0036459

References:
Schmaus S et al. The reading frame BPLF1 of Epstein-Barr virus: a homologue of herpes simplex virus protein VP16. Virus Genes 29:267-77 (2004) doi:10.1023/B:VIRU.0000036387.39937.9b
